A mathematical model (Saccharomyces cerevisiae)

Compartments: cell (size 1) GO:0005829; extracellular (size 1) GO:0005576

Species
- glucose [extracellular]: symbol GLCx; initial 50; fixed; CHEBI:4167; KEGG C00031
- glucose [cell]: symbol GLC; initial 0.09177; CHEBI:4167; KEGG C00031
- ATP [cell]: initial 2.74406; CHEBI:15422; KEGG C00002
- glucose 6-phosphate [cell]: symbol G6P; initial 3.26087; CHEBI:17665; KEGG C00668
- ADP [cell]: initial 1.14205; CHEBI:16761; KEGG C00008
- fructose 6-phosphate [cell]: symbol F6P; initial 0.781864; CHEBI:16084; KEGG C05345
- fructose 1,6-bisphosphate [cell]: symbol F16bP; initial 20.1291; CHEBI:28013; KEGG C05378
- AMP [cell]: initial 0.21389; CHEBI:16027; KEGG C00020
- fructose 2,6-bisphosphate [cell]: symbol F26bP; initial 0.02; fixed; CHEBI:28602; KEGG C00665
- dihydroxyacetone phosphate [cell]: symbol DHAP; initial 2.52536; CHEBI:16108; KEGG C00111
- glyceraldehyde 3-phosphate [cell]: symbol GAP; initial 0.113634; CHEBI:29052; KEGG C00118
- NAD [cell]: initial 1.25397; CHEBI:15846; KEGG C00003
- 1,3-bisphosphoglycerate [cell]: symbol BPG; initial 0.00101379; CHEBI:16001; KEGG C00236
- NADH [cell]: initial 0.336029; CHEBI:16908; KEGG C00004
- 3-phosphoglycerate [cell]: symbol P3G; initial 1.01989; CHEBI:17794; KEGG C00197
- 2-phosphoglycerate [cell]: symbol P2G; initial 0.147537; CHEBI:17835; KEGG C00631
- phosphoenolpyruvate [cell]: symbol PEP; initial 0.0754566; CHEBI:18021; KEGG C00074
- pyruvate [cell]: symbol PYR; initial 1.84759; CHEBI:15361; KEGG C00022
- acetaldehyde [cell]: symbol AcAld; initial 0.0679685; CHEBI:15343; KEGG C00084
- CO2 [cell]: initial 1; fixed; CHEBI:16526; KEGG C00011
- ethanol [cell]: symbol EtOH; initial 50; fixed; CHEBI:16236; KEGG C00469
- glycerol [cell]: symbol GLY; initial 20.452; CHEBI:17754; KEGG C00116
- glycogen [cell]: initial 0; fixed; CHEBI:28087; KEGG C00182
- trehalose [cell]: initial 0; fixed; CHEBI:16551; KEGG C01083
- succinate [cell]: initial 0; fixed; CHEBI:30031; KEGG C00042
- glycerol 3-phosphate [cell]: symbol G3P; initial 0.112882; CHEBI:15978; KEGG C00093
- phosphate [cell]: symbol iP; initial 1; fixed; CHEBI:18367
- glycerol [extracellular]: symbol GLYx; initial 0.084; fixed; CHEBI:17754; KEGG C00116

Reactions
1. glucose transport (transport): glucose [extracellular] <=> glucose [cell]
   rate = cell * ExpR * fd(GLCx, GLC, Vmax, Kglc, Ki)
   with Vmax = 1.62067 mM per second, Kglc = 1.1918 mM, Ki = 0.91, ExpR = 1
   GO:0015758
2. hexokinase (biochemical reaction): ATP [cell] + glucose [cell] <=> ADP [cell] + glucose 6-phosphate [cell]
   rate = cell * ExpR * rmm2(GLC, ATP, G6P, ADP, Vmax, Kglc, Katp, Kg6p, Kadp, Keq)
   with Vmax = 3.945 mM per second, Kglc = 0.08 mM, Katp = 0.15 mM, Keq = 2000, Kg6p = 30 mM, Kadp = 0.23 mM, ExpR = 1
   EC 2.7.1.1, GO:0004396, KEGG R02848
3. phosphoglucose isomerase (biochemical reaction): glucose 6-phosphate [cell] <=> fructose 6-phosphate [cell]
   rate = cell * ExpR * rmm1(G6P, F6P, Vmax, Kg6p, Kf6p, Keq)
   with Vmax = 17.6 mM per second, Kg6p = 1.4 mM, Keq = 0.29, Kf6p = 0.3 mM, ExpR = 1
   EC 5.3.1.9, GO:0004347, KEGG R00771
4. phosphofructokinase (biochemical reaction): ATP [cell] + fructose 6-phosphate [cell] => ADP [cell] + fructose 1,6-bisphosphate [cell]
   modifiers: AMP [cell] (raises the rate), fructose 2,6-bisphosphate [cell] (raises the rate)
   rate = cell * ExpR * pfk_fun(ATP, F6P, F16bP, AMP, F26bP, Vmax, gR, Kf6p, Katp, L0, Ciatp, Kiatp, Camp, Kamp, Cf26, Kf26, Cf16, Kf16, Catp)
   with Vmax = 1.83333 mM per second, gR = 5.12, Kf6p = 0.1 mM, Katp = 0.71 mM, L0 = 0.66, Ciatp = 100, Kiatp = 0.65 mM, Camp = 0.0845, Kamp = 0.0995 mM, Cf26 = 0.0174, Kf26 = 0.000682 mM, Cf16 = 0.397, Kf16 = 0.111 mM, Catp = 3, ExpR = 1
   KEGG R00756, EC 2.7.1.11, GO:0003872
5. fructosebisphosphate aldolase (biochemical reaction): fructose 1,6-bisphosphate [cell] <=> dihydroxyacetone phosphate [cell] + glyceraldehyde 3-phosphate [cell]
   rate = cell * ExpR * rmm_ub(F16bP, DHAP, GAP, Vmax, Kf16bp, Kdhap, Kgap, Kigap, Keq)
   with Vmax = 1.57817 mM per second, Kf16bp = 0.3 mM, Keq = 0.069 mM, Kdhap = 2 mM, Kgap = 2.4 mM, Kigap = 10 mM, ExpR = 1
   EC 4.1.2.13, GO:0004332, KEGG R01068
6. triosephosphate isomerase (biochemical reaction): dihydroxyacetone phosphate [cell] <=> glyceraldehyde 3-phosphate [cell]
   rate = cell * ExpR * rma1eq(DHAP, GAP, k, Keq)
   with k = 7500 per second, Keq = 0.045, ExpR = 1
   EC 5.3.1.1, GO:0004807, KEGG R01015
7. glyceraldehyde phosphate dehydrogenase (biochemical reaction): glyceraldehyde 3-phosphate [cell] + NAD [cell] <=> 1,3-bisphosphoglycerate [cell] + NADH [cell]
   rate = cell * ExpR * rmm2(GAP, NAD, BPG, NADH, Vmax, Kgap, Knad, Kbpg, Knadh, Keq)
   with Vmax = 19.2 mM per second, Kgap = 0.21 mM, Knad = 0.09 mM, Kbpg = 0.0098 mM, Knadh = 0.06 mM, ExpR = 1, Keq = 0.00533413
   EC 1.2.1.12, GO:0004365, KEGG R01061
8. 3-phosphoglycerate kinase (biochemical reaction): ADP [cell] + 1,3-bisphosphoglycerate [cell] <=> ATP [cell] + 3-phosphoglycerate [cell]
   rate = cell * ExpR * rmm2(BPG, ADP, P3G, ATP, Vmax, Kbpg, Kadp, Kp3g, Katp, Keq)
   with Vmax = 259.22 mM per second, Keq = 3200, Kp3g = 0.53 mM, Katp = 0.3 mM, Kbpg = 0.003 mM, Kadp = 0.2 mM, ExpR = 1
   EC 2.7.2.3, GO:0004618, KEGG R01512
9. phosphoglyceromutase (biochemical reaction): 3-phosphoglycerate [cell] <=> 2-phosphoglycerate [cell]
   rate = cell * ExpR * rmm1(P3G, P2G, Vmax, Kp3g, Kp2g, Keq)
   with Vmax = 43.0833 mM per second, Kp3g = 1.2 mM, Keq = 0.19, Kp2g = 0.08 mM, ExpR = 1
   KEGG R01518, EC 5.4.2.1, GO:0004619
10. enolase (biochemical reaction): 2-phosphoglycerate [cell] <=> phosphoenolpyruvate [cell]
   rate = cell * ExpR * rmm1(P2G, PEP, Vmax, Kp2g, Kpep, Keq)
   with Vmax = 3.36 mM per second, Kp2g = 0.04 mM, Keq = 6.7, Kpep = 0.5 mM, ExpR = 1
   EC 4.2.1.11, GO:0004634, KEGG R00658
11. pyruvate kinase (biochemical reaction): ADP [cell] + phosphoenolpyruvate [cell] <=> ATP [cell] + pyruvate [cell]
   rate = cell * ExpR * rmm2(PEP, ADP, PYR, ATP, Vmax, Kpep, Kadp, Kpyr, Katp, Keq)
   with Vmax = 16.6667 mM per second, Kpep = 0.14 mM, Kadp = 0.53 mM, Keq = 6500, Kpyr = 21 mM, Katp = 1.5 mM, ExpR = 1
   EC 2.7.1.40, GO:0004743, KEGG R00200
12. pyruvate decarboxylase (biochemical reaction): pyruvate [cell] => acetaldehyde [cell] + CO2 [cell]
   rate = cell * ExpR * hill(PYR, Vmax, Kpyr, nH)
   with Vmax = 14.2967 mM per second, Kpyr = 4.33 mM, nH = 1.9, ExpR = 1
   EC 4.1.1.1, GO:0004737, KEGG R00636
13. alcohol dehydrogenase (biochemical reaction): acetaldehyde [cell] + NADH [cell] <=> ethanol [cell] + NAD [cell]
   rate = cell * ExpR * rmm_bb(AcAld, NADH, EtOH, NAD, Vmax, Kacald, Kiacald, Knadh, Kinadh, Ketoh, Kietoh, Knad, Kinad, Keq)
   with Vmax = 111.335 mM per second, Ketoh = 17 mM, Kinad = 0.92 mM, Keq = 14492.8, Knad = 0.17 mM, Knadh = 0.11 mM, Kinadh = 0.031 mM, Kacald = 1.11 mM, Kiacald = 1.1 mM, Kietoh = 90 mM, ExpR = 1
   EC 1.1.1.1, GO:0004022, KEGG R00754
14. ATPase (biochemical reaction): ATP [cell] => ADP [cell]
   rate = cell * ExpR * ima1(ATP, k)
   with k = 0.658333 per second, ExpR = 1
   GO:0016887
15. adenylate kinase (biochemical reaction): 2 ADP [cell] <=> AMP [cell] + ATP [cell]
   rate = cell * ExpR * rma2eq(ADP, ADP, ATP, AMP, k, Keq)
   with k = 0.75 per mM per second, Keq = 0.45, ExpR = 1
   EC 2.7.4.3, GO:0004017, KEGG R00127
16. glycerol 3-phosphate dehydrogenase (biochemical reaction): dihydroxyacetone phosphate [cell] + NADH [cell] <=> glycerol 3-phosphate [cell] + NAD [cell]
   modifiers: ADP [cell] (lowers the rate), ATP [cell] (lowers the rate), fructose 1,6-bisphosphate [cell] (lowers the rate)
   rate = cell * ExpR * rmm2_3i(DHAP, NADH, G3P, NAD, F16bP, ATP, ADP, Vmax, Kdhap, Knadh, Kg3p, Knad, Kfbp, Katp, Kadp, Keq)
   with Vmax = 1.11667 mM per second, Knadh = 0.023 mM, Kdhap = 0.54 mM, Keq = 10000, Kfbp = 4.8 mM, Katp = 0.73 mM, Kadp = 2 mM, Knad = 0.93 mM, Kg3p = 1.2 mM, ExpR = 1
   EC 1.1.1.94, KEGG R00842
17. glycogen branch (biochemical reaction): ATP [cell] + glucose 6-phosphate [cell] => ADP [cell] + glycogen [cell]
   rate = cell * ima1(G6P * ATP, k1)
   with k1 = 0.0164969 per mM per second
   GO:0005978
18. trehalose branch (biochemical reaction): ATP [cell] + 2 glucose 6-phosphate [cell] => ADP [cell] + trehalose [cell]
   rate = cell * ima1(G6P^2 * ATP, k1)
   with k1 = 0.00270305 per mM squared per second
   GO:0005992
19. succinate branch (biochemical reaction): 2 acetaldehyde [cell] + 3 NAD [cell] => 3 NADH [cell] + succinate [cell]
   rate = cell * ima1(AcAld^2 * NAD^3, k1)
   with k1 = 0.594532 per mM fourth per second
   GO:0006105
20. glycerol 3-phosphatase (biochemical reaction): glycerol 3-phosphate [cell] => glycerol [cell] + phosphate [cell]
   rate = cell * ExpR * imm1(G3P, iP, Vmax, Kg3p, Kpi)
   with Vmax = 1.73333 mM per second, Kg3p = 3.5 mM, Kpi = 1 mM, ExpR = 1
   EC 3.1.3.21, KEGG R00841
21. glycerol efflux (transport): glycerol [cell] <=> glycerol [extracellular]
   rate = cell * ima1(GLY - GLYx, k1)
   with k1 = 0.00132946 per second
   GO:0015793

Functions
- fd(S, P, V, K, Ki) = V * (S - P) / K / (1 + S / K + P / K + Ki * S / K * P / K)
- hill(S, Vmax, KS, nH) = Vmax * (S / KS)^nH / (1 + (S / KS)^nH)
- ima1(S, k) = k * S
- imm1(S, P, V, KS, KP) = V * S / KS / ((1 + S / KS) * (1 + P / KP))
- pfk_fun(ATP, F6P, F16bP, AMP, F26bP, Vmax, gR, Kf6p, Katp, L0, Ciatp, Kiatp, Camp, Kamp, Cf26, Kf26, Cf16, Kf16, Catp) = Vmax * gR * F6P / Kf6p * ATP / Katp * (1 + F6P / Kf6p + ATP / Katp + gR * F6P / Kf6p * ATP / Katp) / ((1 + F6P / Kf6p + ATP / Katp + gR * F6P / Kf6p * ATP / Katp)^2 + L0 * ((1 + Ciatp * ATP / Kiatp) / (1 + ATP / Kiatp))^2 * ((1 + Camp * AMP / Kamp) / (1 + AMP / Kamp))^2 * ((1 + Cf26 * F26bP / Kf26 + Cf16 * F16bP / Kf16) / (1 + F26bP / Kf26 + F16bP / Kf16))^2 * (1 + Catp * ATP / Katp)^2)
- rma1eq(S, P, k, Keq) = k * (S - P / Keq)
- rma2eq(S1, S2, P1, P2, k, Keq) = k * (S1 * S2 - P1 * P2 / Keq)
- rmm1(S, P, V, KS, KP, Keq) = V * (S / KS - P / (KS * Keq)) / (1 + S / KS + P / KP)
- rmm_bb(S1, S2, P1, P2, V, KS1, KiS1, KS2, KiS2, KP1, KiP1, KP2, KiP2, Keq) = V * (S1 * S2 / (KS1 * KiS2) - P1 * P2 / (KS1 * KiS2 * Keq)) / (1 + S2 / KiS2 + S1 * KS2 / (KiS2 * KS1) + P1 * KP2 / (KiP2 * KP1) + P2 / KiP2 + S1 * S2 / (KiS2 * KS1) + S2 * P1 * KP2 / (KiS2 * KiP2 * KP1) + S1 * P2 * KS2 / (KiS2 * KiP2 * KS1) + P1 * P2 / (KP1 * KiP2) + S1 * S2 * P1 / (KiS2 * KiP1 * KS1) + S1 * P1 * P2 / (KiS1 * KiP2 * KP1))
- rmm_ub(S, P1, P2, V, KS, KP1, KP2, KiP2, Keq) = V * (S / KS - P1 * P2 / (KS * Keq)) / (1 + S / KS + P1 / KP1 + P2 / KP2 + S * P2 / (KS * KiP2) + P1 * P2 / (KP1 * KP2))
- rmm2(S1, S2, P1, P2, V, KS1, KS2, KP1, KP2, Keq) = V * (S1 * S2 / (KS1 * KS2) - P1 * P2 / (KS1 * KS2 * Keq)) / ((1 + S1 / KS1 + P1 / KP1) * (1 + S2 / KS2 + P2 / KP2))
- rmm2_3i(S1, S2, P1, P2, i1, i2, i3, V, KS1, KS2, KP1, KP2, Ki1, Ki2, Ki3, Keq) = V / (KS1 * KS2) * (S1 * S2 - P1 * P2 / Keq) / ((1 + i1 / Ki1 + i2 / Ki2 + i3 / Ki3) * (1 + S1 / KS1 + P1 / KP1) * (1 + S2 / KS2 + P2 / KP2))

This is Martins2004_Yeast_Glycolysis_GlycerolSynthesis (BioModels MODEL1009220000).

Organism: Saccharomyces cerevisiae
Publication: doi:10.2174/1389202043348643, doi:10.2174%2F1389202043348643

A systems biology study of two distinct growth phases of Saccharomyces cerevisiae cultures
AM Martins, D Camacho, J Shuman, W Sha, P Mendes, V Shulaev, Current Genomics 2004 5:649-663
This is a model of yeast glycolysis and glycerol synthesis for high medium glucose concentration. It was constructed by joining the glycolysis model of Teusink et al. (2000) Eur J Biochem 267, 5313, modified by Pritchard and Kell (2002) Eur. J. Biochem. 269, 3894, with the glycerol synthesis model of Crownright et al. (2002) Appl. Env. Microbiol. 68, 4448. Glycerol transport was added as a first order reaction with parameters that comply with empirical data on internal/external glycerol ratios.
Curation notes
The model provided by the authors is available from http://www.mcisb.org/resources/models/martins04_original.xml . It contains one error: the kinetic law of glycerol 3-phosphate dehydrogenase has denominator of the form
(1+NADH/Kdhap+NAD/Kg3p)*(1+DHAP/Knadh+G3P/Knad)
rather than
(1+DHAP/Kdhap+G3P/Kg3p)*(1+NADH/Knadh+NAD/Knad).
This has now been corrected; steady states of the original model may be resolved by exchanging the order of substrates and products in COPASI . Some other cosmetic changes (e.g minutes to seconds) have also been carried out.